# DNAH9
Organism: Homo sapiens
Identifier: Q9NYC9
Protein name: Dynein axonemal heavy chain 9

Regulation collected from pathway and interaction resources:
- E2F4 (Transcription factor E2F4) regulates transcription of DNAH9 [HTRIdb; PMID 17531812]
- ESR2 (Estrogen receptor beta) induces transcription of DNAH9 [HTRI, HTRIdb, DoRothEA confidence D; PMID 20034404]

Intercellular roles and location: ecm, intracellular, transmembrane, transmembrane predicted